Type: synthetic organic

Targets:
1. beta-secretase 1 [BACE1] (inhibitor, inhibition, selective; pIC50 8.0; human)
2. beta-secretase 1 [BACE1] (inhibitor, inhibition; pKi 9.1; human; PMID 34553947)
3. beta-secretase 2 [BACE2] (inhibitor, inhibition; pKi 8.0; human; PMID 34553947)

Ligand: atabecestat